# 4-Hydroxyphenylethanol
KEGG compound C06044
Also called: Tyrosol

Properties
* Formula: C8H10O2
* Exact mass: 138.0681
* Mol weight: 138.16

Reactions
* 4-Hydroxyphenylethanol + NAD+ <=> 4-Hydroxyphenylacetaldehyde + NADH + H+ (R04304, EC 1.1.1.90)
* 4-Hydroxyphenylethanol + UDP-glucose <=> Salidroside + UDP (R05083, EC 2.4.1.-)

Pathways
* Tyrosine metabolism (map00350)
* Metabolic pathways (map01100)

Cross-references
* CAS: 501-94-0
* PubChem: 8315
* KNApSAcK: C00029515
* PDB-CCD: YRL[PDBj]
* NIKKAJI: J68J
